Reactions and enzymes of one metabolic pathway
1. sulfoquinovose + NAD+ = 6-deoxy-6-sulfo-D-glucono-1,5-lactone + NADH + H+
   enzyme: sulfoquinovose 1-dehydrogenase (EC 1.1.1.390)
   note: natural substrates
   ids: MetaCyc RXN-17096; BRENDA BR51481
2. 6-deoxy-6-sulfo-D-glucono-1,5-lactone + H2O = 6-deoxy-6-sulfo-D-gluconate
   enzyme: 6-deoxy-6-sulfogluconolactonase (EC 3.1.1.99)
   note: natural substrates
   ids: MetaCyc RXN-17095; BRENDA BR51618
3. 6-deoxy-6-sulfo-D-gluconate = 2-dehydro-3,6-dideoxy-6-sulfo-D-gluconate + H2O
   enzyme: 6-deoxy-6-sulfo-D-gluconate dehydratase (EC 4.2.1.162)
   note: natural substrates
   ids: MetaCyc RXN-17097; BRENDA BR51625
4. 2-dehydro-3,6-dideoxy-6-sulfo-D-gluconate = (2S)-3-sulfolactaldehyde + pyruvate
   enzyme: 2-dehydro-3,6-dideoxy-6-sulfogluconate aldolase (EC 4.1.2.58)
   note: natural substrates
   ids: MetaCyc RXN-17098; BRENDA BR51624
5. (2S)-3-sulfolactaldehyde + NADP+ + H2O = (2S)-3-sulfolactate + NADPH + H+
   enzyme: 3-sulfolactaldehyde dehydrogenase (EC 1.2.1.97)
   note: natural substrates
   ids: MetaCyc RXN-17101; BRENDA BR51482
6. (2S)-3-sulfolactaldehyde + NAD+ + H2O = (2S)-3-sulfolactate + NADH + H+
   enzyme: 3-sulfolactaldehyde dehydrogenase (EC 1.2.1.97)
   note: natural substrates
   ids: MetaCyc RXN-17101_WOP; BRENDA BR51482_WOP
Gene names in square brackets are Swiss-Prot proteins with that EC number.

Pathway: sulfoquinovose degradation II (MetaCyc pathway; reactions matched in BKMS-react)